Data on one enzyme class from the literature (BRENDA)
Reaction: 3-oxo-2-(2'-[Z]-pentenyl)cyclopentane-1-hexanoic acid + CoA + ATP = 3-oxo-2-(2'-[Z]-pentenyl)cyclopentane-1-hexanoyl-CoA + AMP + diphosphate

Natural substrates and products:
- 12-oxo-phytodienoate + CoA + ATP -> 12-oxo-phytodienoyl-CoA + AMP + diphosphate; Arabidopsis thaliana [Koo 2006]
- 3-oxo-2-(2'-[Z]-pentenyl)cyclopentane-1-hexanoic acid + CoA + ATP -> 3-oxo-2-(2'-[Z]-pentenyl)cyclopentane-1-hexanoyl-CoA + AMP + diphosphate; Arabidopsis thaliana [Koo 2006]
- 3-oxo-2-(2'-[Z]-pentenyl)cyclopentane-1-octanoate + ATP -> 3-oxo-2-(2'-[Z]-pentenyl)cyclopentane-1-octanoyl-CoA + AMP + diphosphate (i.e. OPC-8:0. In leaf peroxisomes, 3-oxo-2-(2'-[Z]-pentenyl)cyclopentane-1-octanoate is a physiological substrate for the activation of jasmonic acid biosynthetic precursors); Arabidopsis thaliana [Koo 2007]
- 3-oxo-2-(2'-[Z]-pentenyl)cyclopentane-1-octanoate + ATP -> 3-oxo-2-(2'-[Z]-pentenyl)cyclopentane-1-octanoyl-CoA + AMP + diphosphate (i.e. OPC-8:0; product: 3-oxo-2-(2'-[Z]-pentenyl)cyclopentane-1-octanoyl-CoA is subsequently converted to jasmonic acid via three beta-oxidation steps in the plant metabolism); Arabidopsis thaliana [Koo 2006]

Substrates and products:
- enzyme is involved in conversion of the C18 jasmonic acid precursor 12-oxo-phytodienoic acid to 3-oxo-2-(2'-[Z]-pentenyl)cyclopentane-1-octanoic acid, i.e. OPC-8:0, which subsequently undergoes three rounds of beta-oxidation to yield jasmonic acid. Enzyme readily accepts 14:0 and 18:1 fatty acid substrates but has little or no activity with shorter chain substrates such as hexanoic and octanoic acids; Arabidopsis thaliana [Koo 2006]
- recombinant OPCL1 is active against both 12-oxo-phytodienoic acid and 3-oxo-2-(2'-[Z]-pentenyl)cyclopentane-1-octanoic acid, as well as medium-to-long straight-chain fatty acids. OPCL1 readily accepts 14:0 and 18:1 fatty acid substrates, cf. EC 6.2.1.3, but has little or no activity with shorter chain substrates such as hexanoic and octanoic acids; Arabidopsis thaliana [Koo 2006]
- 12-oxo-phytodienoic acid + CoA + ATP -> 12-oxo-phytodienoyl-CoA + AMP + diphosphate; Arabidopsis thaliana [Kienow 2008, Koo 2006]
- 3-oxo-2-(2'-[Z]-pentenyl)cyclopentane-1-hexanoic acid + CoA + ATP -> 3-oxo-2-(2'-[Z]-pentenyl)cyclopentane-1-hexanoyl-CoA + AMP + diphosphate (i.e. OPC-6:0); Arabidopsis thaliana [Kienow 2008]
- 3-oxo-2-(2'-[Z]-pentenyl)cyclopentane-1-octanoate + ATP -> 3-oxo-2-(2'-[Z]-pentenyl)cyclopentane-1-octanoyl-CoA + AMP + diphosphate (i.e. OPC-8:0); Arabidopsis thaliana [Koo 2006, Koo 2007]
- 3-oxo-2-(2'-[Z]-pentenyl)cyclopentane-1-octanoic acid + CoA + ATP -> 3-oxo-2-(2'-[Z]-pentenyl)cyclopentane-1-octanoyl-CoA + AMP + diphosphate; Arabidopsis thaliana [Koo 2006]
- 3-oxo-2-(2'-[Z]-pentenyl)cyclopentane-1-octanoic acid + CoA + ATP -> 3-oxo-2-(2'-[Z]-pentenyl)cyclopentane-1-octanoyl-CoA + AMP + diphosphate (i.e. OPC-8:0); Arabidopsis thaliana [Kienow 2008]
- decanoic acid + CoA + ATP -> decanoyl-CoA + AMP + diphosphate; Arabidopsis thaliana [Kienow 2008]
- dinor-12-oxo-phytodienoic acid + CoA + ATP -> dinor-12-oxo-phytodienoyl-CoA + AMP + diphosphate; Arabidopsis thaliana [Kienow 2008]
- dodecanoic acid + CoA + ATP -> dodecanoyl-CoA + AMP + diphosphate; Arabidopsis thaliana [Kienow 2008]
- hexadecanoic acid + CoA + ATP -> hexadecanoyl-CoA + AMP + diphosphate; Arabidopsis thaliana [Kienow 2008]
- myristate + CoA + ATP -> myristoyl-CoA + AMP + diphosphate; Arabidopsis thaliana [Koo 2006]
- octadecanoic acid + CoA + ATP -> octadecanoyl-CoA + AMP + diphosphate; Arabidopsis thaliana [Kienow 2008]
- oleate + CoA + ATP -> oleoyl-CoA + AMP + diphosphate; Arabidopsis thaliana [Koo 2006]
- oleic acid + CoA + ATP -> oleoyl-CoA + AMP + diphosphate; Arabidopsis thaliana [Kienow 2008]
- tetradecanoic acid + CoA + ATP -> tetradecanoyl-CoA + AMP + diphosphate; Arabidopsis thaliana [Kienow 2008]

Cofactors:
- ATP; Arabidopsis thaliana [Koo 2006, Koo 2007]

Metals and ions:
- Mg2+ (required); Arabidopsis thaliana [Koo 2006, Koo 2007]

KM:
- 0.019 mM for 3-oxo-2-(2'-[Z]-pentenyl)cyclopentane-1-octanoic acid (pH not specified in the publication, temperature not specified in the publication); Arabidopsis thaliana [Kienow 2008]
- 0.024 mM for 12-oxo-phytodienoate (pH 7.5, temperature not specified in the publication, recombinant enzyme); Arabidopsis thaliana [Koo 2006]
- 0.024 mM for 12-oxo-phytodienoic acid (temperature not specified in the publication, pH 7.5); Arabidopsis thaliana [Koo 2006]
- 0.027 mM for 12-oxo-phytodienoic acid (pH not specified in the publication, temperature not specified in the publication); Arabidopsis thaliana [Kienow 2008]
- 0.036 mM for tetradecanoic acid (pH not specified in the publication, temperature not specified in the publication); Arabidopsis thaliana [Kienow 2008]
- 0.045 mM for 3-oxo-2-(2'-[Z]-pentenyl)cyclopentane-1-octanoate (pH 7.5, temperature not specified in the publication, recombinant enzyme); Arabidopsis thaliana [Koo 2006]
- 0.045 mM for 3-oxo-2-(2'-[Z]-pentenyl)cyclopentane-1-octanoic acid (temperature not specified in the publication, pH 7.5); Arabidopsis thaliana [Koo 2006]
- 0.076 mM for dinor-12-oxo-phytodienoic acid (pH not specified in the publication, temperature not specified in the publication); Arabidopsis thaliana [Kienow 2008]
- 0.094 mM for 3-oxo-2-(2'-[Z]-pentenyl)cyclopentane-1-hexanoic acid (pH not specified in the publication, temperature not specified in the publication); Arabidopsis thaliana [Kienow 2008]

kcat:
- 0.96 s-1 for tetradecanoic acid (pH not specified in the publication, temperature not specified in the publication); Arabidopsis thaliana [Kienow 2008]
- 1.27 s-1 for 3-oxo-2-(2'-[Z]-pentenyl)cyclopentane-1-octanoic acid (pH not specified in the publication, temperature not specified in the publication); Arabidopsis thaliana [Kienow 2008]
- 1.49 s-1 for 3-oxo-2-(2'-[Z]-pentenyl)cyclopentane-1-hexanoic acid (pH not specified in the publication, temperature not specified in the publication); Arabidopsis thaliana [Kienow 2008]
- 1.56 s-1 for 12-oxo-phytodienoic acid (pH not specified in the publication, temperature not specified in the publication); Arabidopsis thaliana [Kienow 2008]
- 1.78 s-1 for dinor-12-oxo-phytodienoic acid (pH not specified in the publication, temperature not specified in the publication); Arabidopsis thaliana [Kienow 2008]

kcat/KM:
- 15.2 mM-1 s-1 for 3-oxo-2-(2'-[Z]-pentenyl)cyclopentane-1-hexanoic acid (pH not specified in the publication, temperature not specified in the publication); Arabidopsis thaliana [Kienow 2008]
- 23.4 mM-1 s-1 for dinor-12-oxo-phytodienoic acid (pH not specified in the publication, temperature not specified in the publication); Arabidopsis thaliana [Kienow 2008]
- 26.4 mM-1 s-1 for tetradecanoic acid (pH not specified in the publication, temperature not specified in the publication); Arabidopsis thaliana [Kienow 2008]
- 56.2 mM-1 s-1 for 12-oxo-phytodienoic acid (pH not specified in the publication, temperature not specified in the publication); Arabidopsis thaliana [Kienow 2008]
- 65.4 mM-1 s-1 for 3-oxo-2-(2'-[Z]-pentenyl)cyclopentane-1-octanoic acid (pH not specified in the publication, temperature not specified in the publication); Arabidopsis thaliana [Kienow 2008]

Function:
- evolution (the 4-coumarate-CoA ligase-like enzyme is a member of the acyl-activating enzyme (AAE) gene family); Arabidopsis thaliana [Koo 2006]
- malfunction (in response to wounding, opcl1 null mutants exhibit reduced levels of jasmonic acid and hyperaccumulation of OPC-8:0); Arabidopsis thaliana [Koo 2006]
- metabolism (the enzyme catalyzes the formation of 3-oxo-2-(2'-[Z]-pentenyl)cyclopentane-1-octanoyl-CoA, which is subsequently converted to jasmonic acid via three beta-oxidation steps); Arabidopsis thaliana [Koo 2006]
- physiological function (in response to wounding, null mutants exhibit reduced levels of jasmonic acid and hyperaccumulation of 3-oxo-2-(2-[Z]-pentenyl)cyclopentane-1-octanoic acid. Physiological role for the enzyme in the activation of jasmonic acid biosynthetic precursors in leaf peroxisomes, 3-oxo-2-(2-[Z]-pentenyl)cyclopentane-1-octanoic acid is a physiological substrate for the activation step); Arabidopsis thaliana [Koo 2006]
- physiological function (mutants exhibit 3-oxo-2(2'-[Z]-pentenyl)cyclopentane-1-octanoic acid accumulation and reduced levels of jasmonic acid. Enzyme catalyzes an essential step in jasmonic acid biosynthesis by initiating the beta-oxidative chain shortening of the carboxylic acid side chain of its precursors); Arabidopsis thaliana [Kienow 2008]
- physiological function (physiological role for the enzyme in the activation of jasmonic acid biosynthetic precursors in leaf peroxisomes, 3-oxo-2-(2'-[Z]-pentenyl)cyclopentane-1-octanoate is a physiological substrate for the activation step. Coordinated expression of OPCL1, OPR3, and specific beta-oxidation isozymes (e.g., ACX1) in wounded leaves may enhance jasmonate biosynthetic capacity of plants faced with biotic stress); Arabidopsis thaliana [Koo 2007]
- physiological function (physiological role for the enzyme in the activation of jasmonic acid biosynthetic precursors in leaf peroxisomes, 3-oxo-2-(2'-[Z]-pentenyl)cyclopentane-1-octanoate is a physiological substrate for the activation step. Wound-induced expression of OPCL1 and OPR3, EC 1.3.1.42, is coregulated by the jasmonate signaling pathway. The inability of OPCL1 to discriminate between 12-oxo-phytodienoate and 3-oxo-2-(2'-[Z]-pentenyl)cyclopentane-1-octanoate suggests that specificity in the biosynthetic pathway is achieved by other mechanisms); Arabidopsis thaliana [Koo 2006]

Expression:
- the expression of enzyme gene OPCL1 is tightly coordinated with that of the peroxisomal enzyme OPDA reductase via the jasmonate signaling pathway; Arabidopsis thaliana [Koo 2006]
- up-regulated (expression is activated in response to wounding or infection); Arabidopsis thaliana [Kienow 2008]
- up-regulated (induction by mechanical wounding); Arabidopsis thaliana [Koo 2006]

Localisation:
- peroxisome; Arabidopsis thaliana [Kienow 2008, Koo 2006, Koo 2007]

Source tissue:
- leaf (wounded leaf and jasmonic acid-treated leaf); Arabidopsis thaliana [Koo 2006]
- rosette leaf; Arabidopsis thaliana [Koo 2006]

Subunits:
- x * 59375, calculated; Arabidopsis thaliana [Koo 2006]

Molecular weight:
- 59375 Da (x * 59375, calculated); Arabidopsis thaliana [Koo 2006]

pH optimum:
- 7.5 (assay at); Arabidopsis thaliana [Koo 2006]

Cloning:
- expression in Escherichia coli; Arabidopsis thaliana [Koo 2006]
- gene opcl1, DNA and amino acid sequence determination and analysis, expression of YFP-tagged OPCL1 in Arabidopsis thaliana via Agrobacterium tumefaciens strain C58C1 transfection, and coexpression with GFP-tagged 12-oxophytodienoate reductase 3, EC 1.3.1.42, the proteins are targeted to peroxisomes, expression of N-terminally His6-tagged OPCL1 in Escherichia coli strain M15; Arabidopsis thaliana [Koo 2006]
- gene opcl1, expression of YFP-tagged OPCL1 in Arabidopsis thaliana, coexpression with GFP-tagged 12-oxophytodienoate reductase 3, EC 1.3.1.42; Arabidopsis thaliana [Koo 2007]

Purification:
- recombinant N-terminally His6-tagged OPCL1 from Escherichia coli strain M15 by nickel affinity chromatography; Arabidopsis thaliana [Koo 2006]

Enzyme: EC 6.2.1.B3: OPC-8:CoA ligase.
Class: Ligases > Forming carbon-sulfur bonds > Acid-thiol ligases
Synonyms: 4-coumarate--CoA ligase-like 5, 4-coumarate-CoA ligase-like 5, OPC-8:0 CoA ligase 1, OPC-8:0 CoA ligase1, OPCL1
BRENDA pathways: arachidonate biosynthesis; ceramide biosynthesis
KEGG pathways: Fatty acid biosynthesis; Fatty acid degradation
MetaCyc pathways: alkane biosynthesis II; ceramide and sphingolipid recycling and degradation (yeast); fatty acid salvage; linoleate biosynthesis II (animals); long chain fatty acid ester synthesis (engineered); long-chain fatty acid activation; oleate beta-oxidation; oleate biosynthesis I (plants); palmitate biosynthesis II (type II fatty acid synthase); palmitate biosynthesis III; phosphatidylcholine acyl editing; sphingosine and sphingosine-1-phosphate metabolism; stearate biosynthesis I (animals); stearate biosynthesis II (bacteria and plants); stearate biosynthesis IV; wax esters biosynthesis II
Protein:
- 4CLL5 (Q84P21); Arabidopsis thaliana [Kienow 2008]
- 4CLL5 (Q84P21) (4CLL5 (Q84P21): gene opcl1); Arabidopsis thaliana [Koo 2006]
- 4CLL5 (Q84P21) (gene opcl1); Arabidopsis thaliana [Koo 2007]
Names used:
- 4-coumarate--CoA ligase-like 5 (UniProt); Arabidopsis thaliana [Koo 2006]
- 4-coumarate-CoA ligase-like 5; Arabidopsis thaliana [Koo 2006]
- OPC-8:0 CoA ligase 1; Arabidopsis thaliana [Koo 2006]
- OPC-8:0 CoA ligase1; Arabidopsis thaliana [Koo 2006]
- OPCL1; Arabidopsis thaliana [Koo 2006]

References:
[Kienow 2008] Kienow, L.; Schneider, K.; Bartsch, M.; Stuible, H.P.; Weng, H.; Miersch, O.; Wasternack, C.; Kombrink, E. Jasmonates meet fatty acids: functional analysis of a new acyl-coenzyme A synthetase family from Arabidopsis thaliana (2008), J. Exp. Bot., 59, 403-419.
[Koo 2006] Koo, A.; Hoo, S.; Kobayashi, Y.; Howe, G. Identification of a peroxisomal acyl-activating enzyme involved in the biosynthesis of jasmonic acid in Arabidopsis (2006), J. Biol. Chem., 281, 33511-33520.
[Koo 2007] Koo, A.J.K.; Howe, G.A. Role of peroxisomal beta-oxidation in the production of plant signaling compounds (2007), Plant Signal. Behav., 2, 20-22.